(3S)-hydroxydecanoyl-CoA = (2E)-decenoyl-CoA + H2O
Rhea reaction RHEA:31191

Left side:
- (3S)-hydroxydecanoyl-CoA [(S)-3-hydroxydecanoyl-CoA(4−)]: CHEBI:62616; formula C31H50N7O18P3S, charge -4; SMILES CCCCCCC[C@H](O)CC(=O)SCCNC(=O)CCNC(=O)[C@H](O)C(C)(C)COP(=O)([O-])OP(=O)([O-])OC[C@H]1O[C@@H](n2cnc3c(N)ncnc32)[C@H](O)[C@@H]1OP(=O)([O-])[O-]
Right side:
- (2E)-decenoyl-CoA [trans-dec-2-enoyl-CoA(4−)]: CHEBI:61406; formula C31H48N7O17P3S, charge -4; SMILES CCCCCCC/C=C/C(=O)SCCNC(=O)CCNC(=O)[C@H](O)C(C)(C)COP(=O)([O-])OP(=O)([O-])OC[C@H]1O[C@@H](n2cnc3c(N)ncnc32)[C@H](O)[C@@H]1OP(=O)([O-])[O-]
- H2O [water]: CHEBI:15377; formula H2O, charge 0; SMILES O
Reaction SMILES (left to right): CCCCCCC[C@H](O)CC(=O)SCCNC(=O)CCNC(=O)[C@H](O)C(C)(C)COP(=O)([O-])OP(=O)([O-])OC[C@H]1O[C@@H](N2C=NC3=C2N=CN=C3N)[C@H](O)[C@@H]1OP(=O)([O-])[O-]>>CCCCCCC/C=C/C(=O)SCCNC(=O)CCNC(=O)[C@H](O)C(C)(C)COP(=O)([O-])OP(=O)([O-])OC[C@H]1O[C@@H](N2C=NC3=C(N)N=CN=C32)[C@H](O)[C@@H]1OP(=O)([O-])[O-].[H]O[H]
Status: approved, chemically balanced.
Gene Ontology function: GO:0018812 3-hydroxyacyl-CoA dehydratase activity
Cross-references: Reactome R-HSA-77344.4; KEGG R04744; EcoCyc RXN-13616; MetaCyc RXN-13616
Specific form of: (2E)-decenoyl-CoA + H2O = 3-hydroxydecanoyl-CoA (RHEA:46352); a medium-chain (3S)-3-hydroxyacyl-CoA = a medium-chain (2E)-enoyl-CoA + H2O (RHEA:71647)

Enzymes curated in Swiss-Prot (15 proteins, 8 organisms):
- Rattus norvegicus (Rat): Ehhadh, Peroxisomal bifunctional enzyme (P07896; physiological direction right-to-left; experimental; PMID:12106015, PMID:2303409); Echs1, Enoyl-CoA hydratase, mitochondrial (P14604; physiological direction right-to-left; experimental; PMID:10074351); Hadha, Trifunctional enzyme subunit alpha, mitochondrial (Q64428; physiological direction right-to-left; by similarity)
- Bos taurus (Bovine): ECHS1, Enoyl-CoA hydratase, mitochondrial (Q58DM8; physiological direction right-to-left; by similarity)
- Cavia porcellus (Guinea pig): EHHADH, Peroxisomal bifunctional enzyme (P55100; physiological direction right-to-left; by similarity)
- Danio rerio (Zebrafish) (Brachydanio rerio): ehhadh, Peroxisomal bifunctional enzyme (Q6NYL3; physiological direction right-to-left; by similarity)
- Homo sapiens (Human): ECHS1, Enoyl-CoA hydratase, mitochondrial (P30084; physiological direction right-to-left; by similarity); HADHA, Trifunctional enzyme subunit alpha, mitochondrial (P40939; physiological direction right-to-left; curator inference; PMID:1550553, PMID:8163672); EHHADH, Peroxisomal bifunctional enzyme (Q08426; physiological direction right-to-left; by similarity)
- Mus musculus (Mouse): Echs1, Enoyl-CoA hydratase, mitochondrial (Q8BH95; physiological direction right-to-left; by similarity); Hadha, Trifunctional enzyme subunit alpha, mitochondrial (Q8BMS1; physiological direction right-to-left; by similarity); Ehhadh, Peroxisomal bifunctional enzyme (Q9DBM2; physiological direction right-to-left; by similarity)
- Pongo abelii (Sumatran orangutan) (Pongo pygmaeus abelii): EHHADH, Peroxisomal bifunctional enzyme (Q5R5M8; physiological direction right-to-left; by similarity); ECHS1, Enoyl-CoA hydratase, mitochondrial (Q5R646; physiological direction right-to-left; by similarity)
- Sus scrofa (Pig): HADHA, Trifunctional enzyme subunit alpha, mitochondrial (Q29554; physiological direction right-to-left; by similarity)

Literature: PMID:12106015, PMID:2303409
